Type of Fat in the Diet Influences Regulatory Aminopeptidases of the Renin-Angiotensin System and Stress in the Hypothalamic-Pituitary-Adrenal Axis in Adult Wistar Rats
The Type of Fat in the Diet Influences Regulatory Aminopeptidases of the Renin-Angiotensin System and Stress in the Hypothalamic-Pituitary-Adrenal Axis in Adult Wistar Rats. Germán Domínguez-Vías, et al. Nutrients. 2021 Nov;13(11):3939. PMC8625891, F1

Downstream summary diagram of the classical and non-classical pathway of the renin-angiotensin system (RAS) and its interaction with stimulatory-hydrolyzing pathways of neuropeptide Y (NPY) and catecholamines. ACE: angiotensin converting enzyme AlaAP: alanyl-aminopeptidase; Ang 2-10: Angiotensin 2-10; Ang-I: angiotensin I; Ang-II: angiotensin II; Ang-III: angiotensin III; Ang-IV: angiotensin IV; ArgAP: arginyl-aminopeptidase; AspAP: aspartyl-aminopeptidase; cHP: histidyl-proline diketopiperazine; DPP-IV: dipeptidyl peptidase IV; GluAP: glutamyl-aminopeptidase; AT4/IRAP/CysAP: angiotensin IV receptor/insulin-regulated aminopeptidase/cystinyl-aminopeptidase; NH2: amino terminal; NPY: neuropeptide Y; pGluAP: pyroglutamyl-aminopeptidase; TH: tyrosine hydroxylase; TRH: Thyrotropin-releasing hormone; Tyr: tyrosine; TyrAP: tyrosyl-aminopeptidase.

Possible Homo sapiens genes, matched automatically to the figure's text: TRH, TH, NPY, ACE
